Organism: Plasmodium falciparum 3D7
Source: Malaria Parasite Metabolic Pathways (MPMP)

Roles in the map and the genes that fill them:
- clag3: PF3D7_0302200 (cytoadherence linked asexual protein 3.2); PF3D7_0302500 (cytoadherence linked asexual protein 3.1)
- DnaJ: PF3D7_0409400 (chaperone protein dnaj; heat shock protein 40)
- FIKK4.2 (EC 2.7.11.1): PF3D7_0424700 (serine/threonine protein kinase, FIKK family)
- GBP130: PF3D7_1016300 (glycophorin binding protein)
- HRPII: PF3D7_0831800 (histidine-rich protein II)
- HSP40: PF3D7_0501100 (co-chaperone j domain protein jdp)
- HSP70-x: PF3D7_0831700 (PfHsp70-x)
- KAHRP: PF3D7_0202000 (knob-associated histidine-rich protein)
- LyMP: PF3D7_0532400 (lysine-rich membrane-associated PHISTb protein)
- MAHRP1: PF3D7_1370300 (membrane associated histidine-rich protein)
- MAHRP2: PF3D7_1353200 (membrane associated histidine-rich protein 2)
- MESA: PF3D7_0500800 (erythrocyte membrane protein 2 mature parasite-infected erythrocyte surface antigen)
- msrp6: PF3D7_1334500 (MSP7-like protein)
- Pf332: PF3D7_1149000 (antigen 332, DBL-like protein)
- PfEMP1: PfEMP1
- PfEMP3: PF3D7_0201900 (erythrocyte membrane protein 3)
- PHISTb: PF3D7_0532400 (lysine-rich membrane-associated PHISTb protein)
- PHISTc: PF3D7_0936800 (Plasmodium exported protein (PHISTc), unknown function)
- PTP1 (EC 3.1.3.48): PF3D7_1455100 (protein tyrosine phosphatase, putative)
- PTP2: PF3D7_0731100 (gametocyte exported protein 11 EMP1-trafficking protein)
- PTP3: PF3D7_1478600 (EMP1-trafficking protein)
- RESA: PF3D7_0102200 (ring-infected erythrocyte surface antigen)
- REX1: PF3D7_0935900 (ring-exported protein 1)
- REX2: PF3D7_0936000 (ring-exported protein 2)
- REX3: PF3D7_0936300 (ring-exported protein 3)
- SBP1: PF3D7_0501300 (skeleton-binding protein 1)
- SEMP1: PF3D7_0702400 (small exported membrane protein 1)

This is the pathway Subcellular localization of exported proteins

Category: Physiology > Protein Export
